Caption: Pathways indicated in red activate myosin II, resulting in contraction, cell migration and cancer metastasis. Pathways that reduce myosin II activity are shown in blue. The major, Ca2+-independent pathway that increases myosin II activity is through activation of Rho-kinase by RhoA.GTP, phosphorylation of the regulatory subunit of myosin phosphatase (MLCP) by Rho-kinase and some other kinases (see text), resulting in inhibition of MLCP activity and increased myosin RLC phosphorylation. Increases in arachidonic acid, due to a variety of stimuli, can also activate Rho-kinase and, at least in vitro, also inhibit MLCP activity by dissociating the regulatory (M110-130) from the catalytic (PP-1C) subunit. The third pathway shown that enhances myosin II activity is through phosphorylation of CPI-17 by protein kinase C (PKC) leading to direct inhibition of PP-1C by the phosphorylated CPI-17 (CPI-17.P). Each of these mechanisms requires the presence of an active kinase that can phosphorylate Ser19 of RLC and increase myosin II activity by inhibiting MLCP even at constant [Ca2+]i (‘Ca2+ sensitization’). These mechanisms operate in parallel with and independently of the activation of MLCK by Ca2+ released from the sarcoplasmic reticulum/endoplasmic reticulum (SR/ER) by InsP3 or by Ca2+ influx (not shown). Abbreviations: PLC, phospholipase C; PiP2, phosphatidylinositol-bis-phosphate; InsP3, inositol 1,4,5-trisphosphate; DAG, diacylglycerol; PKC, protein kinase C; GEF, guanine nucleotide exchange factor; MLCK, myosin light chain kinase; Cam, calmodulin; RLC, regulatory light chain; C3, Clostridium botulinum, exoenzyme that ADP-ribosylates Asn 41 of RhoA, inhibits RhoA activity and blocks its translocation to the membrane; Y-27632, selective inhibitor of Rho-kinase.
Paper: Signal transduction by G-proteins, Rho-kinase and protein phosphatase to smooth muscle and non-muscle myosin II. Andrew P Somlyo, et al. J Physiol. 2000 Jan 15;522(Pt 2):177-185. PMC2269761, F1
Pathway figure: Signal transduction by G-proteins, Rho-kinase and protein phosphatase to smooth muscle and non-muscle myosin II
